MNXR123899: taurine:acceptor oxidoreductase (deaminating)

Reaction: taurine + Acceptor + H2O = a reduced two electron carrier + sulfoacetaldehyde + NH4(+)
Not balanced or not checked.
Compounds:
- taurine (MNXM282; chebi:507393), C2H7NO3S, charge 0, SMILES [NH3+]CCS(=O)(=O)[O-]
- Acceptor (MNXM8975; keggC:C00028)
- H2O (WATER; mnx:WATER), H2O, charge 0, SMILES [H]O[H]
- a reduced two electron carrier (MNXM36; metacycM:Donor-H2), H4*, charge 0, SMILES [H][*]([H])([H])[H]
- sulfoacetaldehyde (MNXM434; chebi:58246), C2H3O4S, charge -1, SMILES O=CCS(=O)(=O)[O-]
- NH4(+) (MNXM729302; chebi:28938), H4N, charge 1, SMILES [H][N+]([H])([H])[H]
EC numbers: 1.4.99.2 (taurine dehydrogenase)

The same reaction in each source database:
- MetaCyc TAURINE-DEHYDROGENASE-RXN: an oxidized electron carrier + H2O + taurine => ammonium + a reduced two electron carrier + sulfoacetaldehyde
- ModelSEED rxn27274 (taurine:acceptor oxidoreductase (deaminating); TAURINE-DEHYDROGENASE-RXN.c; taurine dehydrogenase; taurine:(acceptor) oxidoreductase (deaminating)): H2O + Taurine + Acceptor = NH3 + H+ + Sulfoacetaldehyde + Donor-H2
- ModelSEED rxn27275 (taurine:acceptor oxidoreductase (deaminating); TAURINE-DEHYDROGENASE-RXN.e; taurine dehydrogenase; taurine:(acceptor) oxidoreductase (deaminating)): H2O + Taurine + Acceptor = NH3 + H+ + Sulfoacetaldehyde + Donor-H2
- ModelSEED rxn45083: H2O + Taurine + Acceptor = Sulfoacetaldehyde + NH4+ + Donor-H2
